# isthmin
KEGG ortholog K24435
Symbol: ISM

Functional classification
* KEGG Orthology (KO) > Brite Hierarchies > Protein families: signaling and cellular processes > Domain-containing proteins not elsewhere classified
* Domain-containing proteins not elsewhere classified > Thrombospondin domain-containing proteins > Other thrombospondin domain-containing proteins

Genes in model organisms
* Homo sapiens (human): ISM1, ISM2
* Mus musculus (house mouse): Ism2, Ism1
* Rattus norvegicus (rat): Ism1, Ism2
* Danio rerio (zebrafish): ism2a, ism1

References
* Rossi V et al. TAIL1: an isthmin-like gene, containing type 1 thrombospondin-repeat and AMOP domain, mapped to ARVD1 critical region. Gene 335:101-8 (2004) PMID:15194193
* Pera EM et al. Isthmin is a novel secreted protein expressed as part of the Fgf-8 synexpression group in the Xenopus midbrain-hindbrain organizer. Mech Dev 116:169-72 (2002) PMID:12128218
